Serotonin
Sus scrofa, Comparative Toxicogenomics Database, MeSH D012701

Serotonin results in increased expression of mRNA:
- FOS, JUN (PMID 11426759)

Serotonin results in increased expression of protein:
- FOS, JUN (PMID 11426759)

Serotonin results in increased phosphorylation of protein:
- MAPK1, MAPK3 (PMID 11426759)

Interactions in context:
- sarpogrelate inhibits the reaction [Serotonin results in increased expression of FOS mRNA] (PMID 11426759)
- sarpogrelate inhibits the reaction [Serotonin results in increased expression of FOS protein] (PMID 11426759)
- sarpogrelate inhibits the reaction [Serotonin results in increased expression of JUN mRNA] (PMID 11426759)
- sarpogrelate inhibits the reaction [Serotonin results in increased expression of JUN protein] (PMID 11426759)
- sarpogrelate inhibits the reaction [Serotonin results in increased phosphorylation of MAPK1 protein] (PMID 11426759)
- sarpogrelate inhibits the reaction [Serotonin results in increased phosphorylation of MAPK3 protein] (PMID 11426759)

Effects on cell and tissue processes:
- sarpogrelate inhibits the reaction [Serotonin results in increased positive regulation of vascular associated smooth muscle cell proliferation], in Coronary Vessels, Myocytes, Smooth Muscle, Cells, Cultured (PMID 11426759)
- Serotonin results in increased positive regulation of vascular associated smooth muscle cell proliferation, in Coronary Vessels, Myocytes, Smooth Muscle, Cells, Cultured (PMID 11426759)
